iYS854: Carbohydrate metabolism
Organism: Staphylococcus aureus subsp. aureus USA300_TCH1516
1 reaction and 2 genes.

reaction | equation | compartment | EC | gene rule | PMID
UDPglucose 4-epimerase | UDPglucose ⇌ UDPgalactose | cytosol | 5.1.3.2 | USA300HOU_RS00675 or USA300HOU_RS00865 | -